NKAP: innate immunity interactions
Curated in InnateDB. Organism: Homo sapiens.

- CIR1 interacts with NKAP (physical association). anti tag coimmunoprecipitation, embryonic kidney cell line, PMID 19409814
- Phosphorylation of NKAP by SRPK1 (phosphorylation reaction; SRPK1 as enzyme, NKAP as enzyme target). protein kinase assay, PMID 23602568